MARCHIVE_3H_PNP-P-WT-P_DN
Arabidopsis thaliana, PlantGSEA

Down-regulated by pnp1-1 -P vs WT -P in three hours (Table S3 PubmedID:19710229)

Collection: Literature

Genes (253):
AAP6, ACA1, ACT11, AGL24, AIRP2, APR1, APS3, ARP9, AT1G03400, AT1G05540, AT1G06100, AT1G06830, AT1G11050, AT1G12030, AT1G12990, AT1G13650, AT1G15410, AT1G17990, AT1G18010, AT1G18360, AT1G19330, AT1G20640, AT1G22160, AT1G23790, AT1G29500,
AT1G29720, AT1G30690, AT1G32220, AT1G33170, AT1G33811, AT1G49230, AT1G49840, AT1G50110, AT1G51805, AT1G61260, AT1G64360, AT1G66090, AT1G67865, AT1G68600, AT1G68810, AT1G70420, AT1G70740, AT1G70985, AT1G73600, AT1G73700, AT1G74640, AT1G76600, AT1G79710, AT2G07707, AT2G12400,
AT2G15440, AT2G16270, AT2G16990, AT2G17280, AT2G17300, AT2G19440, AT2G22610, AT2G28620, AT2G29670, AT2G32160, AT2G32500, AT2G34060, AT2G34190, AT2G38300, AT2G39850, AT2G40460, AT2G41090, AT2G46780, AT2G47880, AT2G48030, AT3G03680, AT3G04210, AT3G05320, AT3G06160, AT3G13980,
AT3G17640, AT3G18500, AT3G19620, AT3G20300, AT3G23080, AT3G26490, AT3G26960, AT3G28420, AT3G29760, AT3G45230, AT3G46490, AT3G50790, AT3G50910, AT3G53680, AT3G56810, AT3G56880, AT3G59080, AT3G60200, AT3G61820, AT3G62160, AT3G62630, AT4G00880, AT4G02200, AT4G02410, AT4G03100,
AT4G09160, AT4G12980, AT4G13800, AT4G14330, AT4G24160, AT4G28180, AT4G31000, AT4G34150, AT4G36550, AT4G37240, AT4G38950, AT4G39970, AT5G02540, AT5G03050, AT5G03350, AT5G05090, AT5G06480, AT5G07080, AT5G14970, AT5G15510, AT5G15870, AT5G18760, AT5G23350, AT5G39020, AT5G41140,
AT5G41740, AT5G42250, AT5G44060, AT5G44400, AT5G45650, AT5G47800, AT5G48370, AT5G48460, AT5G50130, AT5G50740, AT5G53500, AT5G55520, AT5G57580, AT5G59130, AT5G60930, AT5G61660, AT5G62550, AT5G62570, AT5G63060, AT5G66800, ATK3, ATL5, ATMPK13, BCAT-1, BGLU33,
BHLH32, BUBR1, CAD1, CDS1, CLV1, CMT2, CRK10, CRK19, CRK4, CRK41, CSLA07, CSLA11, CTL2, CYCA1;2, CYCD1;1, CYP707A3, DML1, DMP2, EB1C, ECT6, ETP1, EXPB3, FAF3, FAH1, FLA12,
FRO8, GK-1, GLP10, GPRI1, GRF11, HB-8, HERK1, HSF A4A, IAA1, IQD6, iqd8, IRX1, LAC17, LHT2, LOV1, LYK4, MAKR3, MAN6, MEE3, MPK3, MRH1, MSS3, MYB3R-4, MYB47, NHL2,
NHX2, NPR4, NSL1, PAP1, PFA-DSP3, PGSIP7, PIN1, PLE, PORB, PP2CA, PSAD-2, PTAC16, PTI1-4, PTR4, PUB25, PUB26, PUP14, PUP18, RAB7A, RBL, RIF10, RK1, ROPGEF6, RSH3, SAUR63,
SAUR68, scpl20, SDD1, SIB1, SNZ, SOFL1, SPL9, SQE2, SUC2, SULTR2;1, SYP121, TBL34, TCP11, TCP17, TOPII, TPPE, TRANS11, TUA2, TYRDC, VAMP726, WAK1, WAK2, WRKY11, WRKY53, WRKY70,
XCP1, XPL1, XT1
